EC 4.1.1.89: biotin-dependent malonate decarboxylase (BRENDA)
Reaction: malonate + H+ = acetate + CO2
Class: Lyases > Carbon-carbon lyases > Carboxy-lyases
Synonyms: malonate decarboxylase, Na+ pumping malonate decarboxylase, Na+-activated malonate decarboxylase